EC 1.14.11.37: kanamycin B dioxygenase

Reaction catalysed:
- kanamycin B + 2-oxoglutarate + O2 = 2'-dehydrokanamycin A + succinate + NH4(+) + CO2
Comments:
- Found in the bacterium Streptomyces kanamyceticus where it is involved in the conversion of the aminoglycoside antibiotic kanamycin B to kanamycin A.
Class: Oxidoreductases (EC 1.-.-.-) > Acting on paired donors, with incorporation or reduction of molecular oxygen. The oxygen incorporated need not be derived from O2 (EC 1.14.-.-) > With 2-oxoglutarate as one donor, and incorporation of one atom each of oxygen into both donors (EC 1.14.11.-)
Rhea reactions: kanamycin B + 2-oxoglutarate + O2 = 2'-dehydrokanamycin A + succinate + NH4(+) + CO2 (RHEA:35831)
Cofactors recorded on its proteins: Fe cation (1)
Pathways recorded on its proteins:
- Antibiotic biosynthesis; kanamycin biosynthesis (1)

Swiss-Prot proteins (1 in 1 organisms):
- Streptomyces kanamyceticus: kanJ (Q6L732)
